MNXR189070: EC:2.3.1.26

Reaction: cholesteryl (5Z,8Z,11Z,14Z)-eicosatetraenoate + CoA = (5Z,8Z,11Z,14Z)-eicosatetraenoyl-CoA + cholesterol
Mass and charge balanced.
EC numbers: 2.3.1.26 (sterol O-acyltransferase)

The same reaction in each source database:
- BiGG r1171 (EC:2.3.1.26): Coenzyme A + Cholesterol-ester-arach = Chsterol c + C20:4-CoA
- MetaCyc RXN-20232: arachidonoyl-CoA + cholesterol => CE(20:4) + coenzyme A
- Rhea 42816: (5Z,8Z,11Z,14Z)-eicosatetraenoyl-CoA + cholesterol = cholesteryl (5Z,8Z,11Z,14Z)-eicosatetraenoate + CoA
- VMH r1171: cholesterol + arachidonoyl-CoA(4-) => Coenzyme A + Cholest-5-En-3Beta-Yl (5Z,8Z,11Z,14Z-Eicosatetraenoate)
